PALS2 (Homo sapiens): relations recorded in Comparative Toxicogenomics Database
Pathway Commons computed the links between genes from records about chemicals. Many just mean that two genes share a chemical or a treatment in the cited papers.

PALS2 has its expression controlled by EGF [PMID 24758408]; PINCR [PMID 33656867].
PALS2 is affected by (-)-epigallocatechin 3-gallate [PMID 22079256]; 17beta-estradiol [PMID 23019147, 24758408]; 2,3,7,8-tetrachlorodibenzodioxine [PMID 21215274, 21632981]; 2-methylcholine [PMID 21179406]; 5-aza-2'-deoxycytidine [PMID 23300844]; Bisphenol B [PMID 34186270]; CGP 52608 [PMID 28238834]; N(alpha)-methyl-L-tryptophan [PMID 31054353]; aflatoxin B1 [PMID 27153756]; all-trans-retinoic acid [PMID 21934132, 33167477]; aristolochic acid A [PMID 33212167]; benzo[a]pyrene [PMID 20064835, 27901495]; benzo[a]pyrene diol epoxide I [PMID 19150397]; bisphenol A [PMID 37567409]; bisphenol F [PMID 34186270]; cadmium dichloride [PMID 25851441]; cisplatin [PMID 23300844]; clozapine [PMID 34122009]; cyclosporin A [PMID 25562108]; cytarabine [PMID 21198554]; diethylstilbestrol [PMID 36621641]; ethyl methanesulfonate [PMID 23649840]; formaldehyde [PMID 23649840]; ivermectin [PMID 32959892]; methyl methanesulfonate [PMID 23649840].
PALS2 is affected by methylmercury chloride [PMID 23179753, 28001369]; paracetamol [PMID 26690555]; phenobarbital [PMID 19159669]; potassium chromate [PMID 22079256]; quercetin [PMID 21632981]; sunitinib [PMID 31533062]; trichostatin A [PMID 24935251]; valproic acid [PMID 17963808, 25979313].
PALS2 is in a complex with RORA.